Pathway figure: The human adrenal cortex: growth control and disorders.
Paper: The human adrenal cortex: growth control and disorders. Claudimara Ferini Pacicco Lotfi, et al. Clinics (Sao Paulo). 2018;73(Suppl 1):e473s. PMC6113920, F1
Candidate Homo sapiens genes, from OCR of the figure and alias matching: AVPR1A, GIPR, MC2R, ARMC5

Caption: Steroidogenesis in adrenocortical cells is regulated by the binding of ACTH to MC2R, activating PKA pathway through the release of the catalytic subunit (C) by the action of cAMP in specific domains of the PKA, followed by the phosphorylation of transcription factors (TFs) in the nucleus that will increase the transcription of steroidogenic enzymes, leading to cortisol production. In addition to this classic signaling, PMAH cells can be abnormally regulated by aberrant receptors that mimic the action of ACTH when activating PKA; additionally, the activation of PKA regulates the production of ectopic ACTH within the hyperplastic nodules that will once again activate PKA independently of pituitary ACTH, allowing a certain independency to cell steroidogenesis. Additionally, mutations in ARMC5 are the main molecular events associated with PBMAH; ARMC5 decreases steroidogeneis, induces cell apoptosis and might also be involved in cell proliferation by mechanisms so far unknown.
